MNXR202741: reaction in the MetaNetX namespace

Reaction: 2-Dehydro-D-glucose + an aliphatic amine = an (E)-{[(2R,3S,4R,5R)-2,3,4,5-tetrahydroxyoxan-2-yl]methylidene}amine + H2O
Not balanced or not checked.

The same reaction in each source database:
- Rhea 77795: an (E)-{[(2R,3S,4R,5R)-2,3,4,5-tetrahydroxyoxan-2-yl]methylidene}amine + H2O + H(+) = an aliphatic amine + 2-dehydro-D-glucose
